Polycyclic aromatic hydrocarbon degradation in Rickettsia helvetica
Subsystem of Lesiczka2024 - Genome-scale metabolic model of Rickettsia helvetica (BioModels MODEL2404170002), a genome-scale metabolic model of Rickettsia helvetica. It holds 1 reaction and 1 gene.
The model assigns no subsystems; reactions are grouped by the KEGG pathway of their KEGG reaction, so a group may be only a fragment of its pathway.

1. Protocatechuate 3 4 dioxygenase (PCADYOX), EC 1.13.11.3
   3,4-Dihydroxybenzoate + O2 -> Cis,cis-Butadiene-1,2,4-tricarboxylate + 2 H+  (cytosol)
   Genes: Ir9_Rh_01166
   Rhea 10084, 10085; KEGG R01631; MetaNetX MNXR102399